Phospholipid metabolism in Homo sapiens (Human)

Class: Phospholipid metabolism

Member: 1-acylglycerol-3-phosphate O-acyltransferase PNPLA3, gene PNPLA3, UniProt Q9NST1, EC 2.3.1.51, 3.1.1.4, 3.1.1.3
  a 1-acyl-sn-glycero-3-phosphate + an acyl-CoA = a 1,2-diacyl-sn-glycero-3-phosphate + CoA [RHEA:19709] PMID:21878620, PMID:22560221
  a triacylglycerol + H2O = a diacylglycerol + a fatty acid + H(+) [RHEA:12044] PMID:15364929, PMID:20034933, PMID:21878620, PMID:22560221
  a 1-acylglycerol + a 1,3-diacylglycerol = a triacylglycerol + glycerol [RHEA:44440] PMID:15364929
  a 1-acylglycerol + a 1,2-diacylglycerol = a triacylglycerol + glycerol [RHEA:44436] PMID:15364929
  2 a 1-acylglycerol = a 1,2-diacylglycerol + glycerol [RHEA:44432] PMID:15364929
  1-(9Z-octadecenoyl)-sn-glycero-3-phosphate + (9Z)-octadecenoyl-CoA => 1,2-di-(9Z-octadecenoyl)-sn-glycero-3-phosphate + CoA [RHEA:37131] PMID:22560221
  1-(9Z-octadecenoyl)-sn-glycero-3-phosphate + hexadecanoyl-CoA => 1-(9Z)-octadecenoyl-2-hexadecanoyl-sn-glycero-3-phosphate + CoA [RHEA:37143] PMID:22560221
  1-(9Z-octadecenoyl)-sn-glycero-3-phosphate + (9Z,12Z)-octadecadienoyl-CoA => 1-(9Z)-octadecenoyl-2-(9Z,12Z)-octadecadienoyl-sn-glycero-3-phosphate + CoA [RHEA:37159] PMID:22560221
  1-(9Z-octadecenoyl)-sn-glycero-3-phosphate + (5Z,8Z,11Z,14Z)-eicosatetraenoyl-CoA => 1-(9Z)-octadecenoyl-2-(5Z,8Z,11Z,14Z)-eicosatetraenoyl-sn-glycero-3-phosphate + CoA [RHEA:37443] PMID:22560221
  2 1-(9Z-octadecenoyl)-glycerol => 1,2-di-(9Z-octadecenoyl)-glycerol + glycerol [RHEA:38323] PMID:15364929
  1-(9Z-octadecenoyl)-glycerol + 1,2-di-(9Z-octadecenoyl)-glycerol => 1,2,3-tri-(9Z-octadecenoyl)-glycerol + glycerol [RHEA:38327] PMID:15364929
  1-(9Z-octadecenoyl)-glycerol + 1,3-di-(9Z-octadecenoyl)-glycerol => 1,2,3-tri-(9Z-octadecenoyl)-glycerol + glycerol [RHEA:38331] PMID:15364929
  1,2,3-tri-(9Z-octadecenoyl)-glycerol + H2O => 1,3-di-(9Z-octadecenoyl)-glycerol + (9Z)-octadecenoate + H(+) [RHEA:38387] PMID:21878620
  a 1,2-diacyl-sn-glycero-3-phosphocholine + H2O => a 1-acyl-sn-glycero-3-phosphocholine + a fatty acid + H(+) [RHEA:15801] PMID:15364929
  Regulation: The triglyceride lipase activity is inhibited by BEL ((E)-6-(bromomethylene)-3-(1-naphthalenyl)-2H-tetrahydropyran-2-one), a suicide substrate inhibitor.
  Location: Membrane; Single-pass type II membrane protein. Lipid droplet
  Function: Specifically catalyzes coenzyme A (CoA)-dependent acylation of 1-acyl-sn-glycerol 3-phosphate (2-lysophosphatidic acid/LPA) to generate phosphatidic acid (PA), an important metabolic intermediate and precursor for both triglycerides and glycerophospholipids. Does not esterify other lysophospholipids. Acyl donors are long chain (at least C16) fatty acyl-CoAs: arachidonoyl-CoA, linoleoyl-CoA, oleoyl-CoA and at a lesser extent palmitoyl-CoA (PubMed:22560221). Additionally possesses low triacylglycerol lipase and CoA-independent acylglycerol transacylase activities and thus may play a role in acyl-chain remodeling of triglycerides (PubMed:15364929, PubMed:20034933, PubMed:22560221). In vitro may express hydrolytic activity against glycerolipids triacylglycerol, diacylglycerol and monoacylglycerol, with a strong preference for oleic acid as the acyl moiety (PubMed:21878620). However, the triacylglycerol hydrolase activity is controversial and may be very low (PubMed:22560221). Possesses phospholipase A2 activity (PubMed:15364929).
  Evidence for the pathway: experimental (PMID:22560221)
Member: Calcium-independent phospholipase A2-gamma, gene PNPLA8, UniProt Q9NP80, EC 3.1.1.-, 3.1.1.5
  a 1,2-diacyl-sn-glycero-3-phosphocholine + H2O => a 1-acyl-sn-glycero-3-phosphocholine + a fatty acid + H(+) [RHEA:15801] PMID:10744668, PMID:10833412, PMID:15695510, PMID:15908428, PMID:17213206, PMID:28442572
  a 1,2-diacyl-sn-glycero-3-phosphocholine + H2O => a 2-acyl-sn-glycero-3-phosphocholine + a fatty acid + H(+) [RHEA:18689] PMID:15908428
  a 1,2-diacyl-sn-glycero-3-phosphoethanolamine + H2O => a 1-acyl-sn-glycero-3-phosphoethanolamine + a fatty acid + H(+) [RHEA:44604] PMID:15695510, PMID:18171998
  a 1-O-(1Z-alkenyl)-2-acyl-sn-glycero-3-phosphocholine + H2O => a 1-O-(1Z-alkenyl)-sn-glycero-3-phosphocholine + a fatty acid + H(+) [RHEA:44068] PMID:28442572
  a 1-acyl-sn-glycero-3-phosphocholine + H2O => sn-glycerol 3-phosphocholine + a fatty acid + H(+) [RHEA:15177] PMID:15908428
  1-acyl-2-(9Z,12Z)-octadecadienoyl-sn-glycero-3-phosphocholine + H2O => a 1-acyl-sn-glycero-3-phosphocholine + (9Z,12Z)-octadecadienoate + H(+) [RHEA:40643] PMID:15695510
  1-acyl-2-(5Z,8Z,11Z,14Z-eicosatetraenoyl)-sn-glycero-3-phosphocholine + H2O => a 1-acyl-sn-glycero-3-phosphocholine + (5Z,8Z,11Z,14Z)-eicosatetraenoate + H(+) [RHEA:40651] PMID:15695510
  1-hexadecanoyl-2-(5Z,8Z,11Z,14Z-eicosatetraenoyl)-sn-glycero-3-phosphocholine + H2O => 1-hexadecanoyl-sn-glycero-3-phosphocholine + (5Z,8Z,11Z,14Z)-eicosatetraenoate + H(+) [RHEA:40427] PMID:10744668, PMID:28442572
  1-octadecanoyl-2-(9Z-octadecenoyl)-sn-glycero-3-phosphocholine + H2O => 1-octadecanoyl-sn-glycero-3-phosphocholine + (9Z)-octadecenoate + H(+) [RHEA:40819] PMID:15908428
  1-hexadecanoyl-2-(9Z-octadecenoyl)-sn-glycero-3-phosphocholine + H2O => 1-hexadecanoyl-sn-glycero-3-phosphocholine + (9Z)-octadecenoate + H(+) [RHEA:38779] PMID:10744668, PMID:15908428, PMID:17213206
  1-hexadecanoyl-2-(9Z,12Z-octadecadienoyl)-sn-glycero-3-phosphocholine + H2O => (9Z,12Z)-octadecadienoate + 1-hexadecanoyl-sn-glycero-3-phosphocholine + H(+) [RHEA:40811] PMID:10744668
  1-acyl-2-(9Z,12Z)-octadecadienoyl-sn-glycero-3-phosphoethanolamine + H2O => a 1-acyl-sn-glycero-3-phosphoethanolamine + (9Z,12Z)-octadecadienoate + H(+) [RHEA:40639] PMID:15695510
  1-acyl-2-(5Z,8Z,11Z,14Z)-eicosatetraenoyl-sn-glycero-3-phosphoethanolamine + H2O => a 1-acyl-sn-glycero-3-phosphoethanolamine + (5Z,8Z,11Z,14Z)-eicosatetraenoate + H(+) [RHEA:40647] PMID:15695510, PMID:18171998
  1-hexadecanoyl-2-(5Z,8Z,11Z,14Z-eicosatetraenoyl)-sn-glycero-3-phosphoethanolamine + H2O => 1-hexadecanoyl-sn-glycero-3-phosphoethanolamine + (5Z,8Z,11Z,14Z)-eicosatetraenoate + H(+) [RHEA:40431] PMID:18171998
  1-hexadecanoyl-2-(5Z,8Z,11Z,14Z-eicosatetraenoyl)-sn-glycero-3-phosphocholine + H2O => 2-(5Z,8Z,11Z,14Z)-eicosatetraenoyl-sn-glycero-3-phosphocholine + hexadecanoate + H(+) [RHEA:40571] PMID:15908428, PMID:28442572
  1-octadecanoyl-2-(9Z-octadecenoyl)-sn-glycero-3-phosphocholine + H2O => 2-(9Z-octadecenoyl)-sn-glycero-3-phosphocholine + octadecanoate + H(+) [RHEA:40823] PMID:15908428
  1-hexadecanoyl-2-(4Z,7Z,10Z,13Z,16Z,19Z-docosahexaenoyl)-sn-glycero-3-phosphocholine + H2O => 2-(4Z,7Z,10Z,13Z,16Z,19Z-docosahexaenoyl)-sn-glycero-3-phosphocholine + hexadecanoate + H(+) [RHEA:41063] PMID:15908428
  1-O-(1Z)-hexadecenyl-2 (5Z,8Z,11Z,14Z)-eicosatetraenoyl-sn-glycero-3-phosphocholine + H2O => 1-(1Z-hexadecenyl)-sn-glycero-3-phosphocholine + (5Z,8Z,11Z,14Z)-eicosatetraenoate + H(+) [RHEA:40579] PMID:15908428
  1-O-(1Z-hexadecenyl)-2-(9Z-octadecenoyl)-sn-glycero-3-phosphocholine + H2O => 1-(1Z-hexadecenyl)-sn-glycero-3-phosphocholine + (9Z)-octadecenoate + H(+) [RHEA:67156] PMID:10744668
  1-hexadecanoyl-sn-glycero-3-phosphocholine + H2O => sn-glycerol 3-phosphocholine + hexadecanoate + H(+) [RHEA:40435] PMID:15908428
  1',3'-bis-[1,2-di-(9Z,12Z-octadecadienoyl)-sn-glycero-3-phospho]-glycerol + H2O => 1'-[1,2-di-(9Z,12Z-octadecadienoyl)-sn-glycero-3-phospho]-3'-[1-(9Z,12Z-octadecadienoyl)-sn-glycero-3-phospho]-glycerol + (9Z,12Z)-octadecadienoate + H(+) [RHEA:52812] PMID:28442572
  1'-[1-acyl-2-(9-hydroxy-(10E,12Z)-octadecadienoyl)-sn-glycero-3-phospho]-3'-[1,2-diacyl-sn-glycero-3-phospho]-glycerol + H2O => 9-hydroxy-(10E,12Z)-octadecadienoate + 1'-[1,2-diacyl-sn-glycero-3-phospho],3'-[1-acyl-sn-glycero-3-phospho]-glycerol + H(+) [RHEA:67272] PMID:28442572
  Regulation: Calcium-independent phospholipase (PubMed:10744668, PubMed:10833412). Inhibited by (E)-6-bromomethylene-3-1-naphthalenyl-2H-tetrahydropyran-2-one (BEL) (PubMed:10744668, PubMed:15908428, PubMed:18171998). The activity toward 1-hexadecanoyl-2-(5Z,8Z,11Z,14Z-eicosatetraenoyl)-sn-glycero-3-phosphocholine is stimulated by cardiolipin (PubMed:28442572).
  Location: Endoplasmic reticulum membrane; Single-pass membrane protein. Mitochondrion membrane; Single-pass membrane protein. Peroxisome membrane; Single-pass membrane protein
  Function: Calcium-independent and membrane-bound phospholipase, that catalyzes the esterolytic cleavage of fatty acids from glycerophospholipids to yield free fatty acids and lysophospholipids, hence regulating membrane physical properties and the release of lipid second messengers and growth factors (PubMed:10744668, PubMed:10833412, PubMed:15695510, PubMed:15908428, PubMed:17213206, PubMed:18171998, PubMed:28442572). Hydrolyzes phosphatidylethanolamine, phosphatidylcholine and probably phosphatidylinositol with a possible preference for the former (PubMed:15695510). Also has a broad substrate specificity in terms of fatty acid moieties, hydrolyzing saturated and mono-unsaturated fatty acids at nearly equal rates from either the sn-1 or sn-2 position in diacyl phosphatidylcholine (PubMed:10744668, PubMed:10833412, PubMed:15695510, PubMed:15908428). However, has a weak activity toward polyunsaturated fatty acids at the sn-2 position, and thereby favors the production of 2-arachidonoyl lysophosphatidylcholine, a key branch point metabolite in eicosanoid signaling (PubMed:15908428). On the other hand, can produce arachidonic acid from the sn-1 position of diacyl phospholipid and from the sn-2 position of arachidonate-containing plasmalogen substrates (PubMed:15908428). Therefore, plays an important role in the mobilization of arachidonic acid in response to cellular stimuli and the generation of lipid second messengers (PubMed:15695510, PubMed:15908428). Can also hydrolyze lysophosphatidylcholine (PubMed:15695510). In the mitochondrial compartment, catalyzes the hydrolysis and release of oxidized aliphatic chains from cardiolipin and integrates mitochondrial bioenergetics and signaling. It is essential for maintaining efficient bioenergetic mitochondrial function through tailoring mitochondrial membrane lipid metabolism and composition (PubMed:28442572).
  Evidence for the pathway: curator inference (PMID:15908428)
Member: Sphingomyelin synthase-related protein 1, gene SAMD8, UniProt Q96LT4, EC 2.7.8.-, 3.1.4.62
  a 1,2-diacyl-sn-glycero-3-phosphoethanolamine + H2O => phosphoethanolamine + a 1,2-diacyl-sn-glycerol + H(+) [RHEA:78951] PMID:33621517, PMID:34332077, PMID:38388831
  an N-acylsphing-4-enine + a 1,2-diacyl-sn-glycero-3-phosphoethanolamine => an N-acylsphing-4-enine 1-phosphoethanolamine + a 1,2-diacyl-sn-glycerol [RHEA:36079] PMID:38388831
  an N-acylsphinganine + a 1,2-diacyl-sn-glycero-3-phosphoethanolamine => an N-acylsphinganine-1-phosphoethanolamine + a 1,2-diacyl-sn-glycerol [RHEA:42136] PMID:19506037
  an N-acyl-(4R)-4-hydroxysphinganine + a 1,2-diacyl-sn-glycero-3-phosphoethanolamine => an N-acyl-(4R)-4-hydroxysphinganine-1-phosphoethanolamine + a 1,2-diacyl-sn-glycerol [RHEA:42148] PMID:19506037
  N-hexadecanoylsphinganine + a 1,2-diacyl-sn-glycero-3-phosphoethanolamine => N-hexadecanoyl-sphinganine-1-phosphoethanolamine + a 1,2-diacyl-sn-glycerol [RHEA:42128] PMID:19506037
  N-hexadecanoyl-(4R)-hydroxysphinganine + a 1,2-diacyl-sn-glycero-3-phosphoethanolamine => N-hexadecanoyl-(4R)-hydroxysphinganine-1-phosphoethanolamine + a 1,2-diacyl-sn-glycerol [RHEA:42144] PMID:19506037
  Location: Endoplasmic reticulum membrane; Multi-pass membrane protein
  Evidence for the pathway: curator inference (PMID:33621517, PMID:34332077)
Member: Tafazzin, gene TAFAZZIN, UniProt Q16635, EC 2.3.1.-
  a 1-acyl-sn-glycero-3-phosphate + a 1,2-diacyl-sn-glycero-3-phospho-(1'-sn-glycerol) <=> 1-acyl-sn-glycero-3-phospho-(1'-sn-glycerol) + a 1,2-diacyl-sn-glycero-3-phosphate [RHEA:67748] PMID:19700766
  a 1-acyl-sn-glycero-3-phosphate + a 1,2-diacyl-sn-glycero-3-phospho-(1'-sn-glycerol) <=> 1-acyl-sn-glycero-3-phospho-(1'-sn-glycerol) + a 1,2-diacyl-sn-glycero-3-phosphate [RHEA:67748] PMID:19700766
  1-hexadecanoyl-2-(9Z,12Z-octadecadienoyl)-sn-glycero-3-phospho-(1'-sn-glycerol) + 1-(9Z-octadecenoyl)-sn-glycero-3-phosphate <=> 1-(9Z)-octadecenoyl-2-(9Z,12Z)-octadecadienoyl-sn-glycero-3-phosphate + 1-hexadecanoyl-sn-glycero-3-phospho-(1'-sn-glycerol) [RHEA:67752] PMID:19700766
  1-hexadecanoyl-2-(9Z,12Z-octadecadienoyl)-sn-glycero-3-phospho-(1'-sn-glycerol) + 1-(9Z-octadecenoyl)-sn-glycero-3-phosphate <=> 1-(9Z)-octadecenoyl-2-(9Z,12Z)-octadecadienoyl-sn-glycero-3-phosphate + 1-hexadecanoyl-sn-glycero-3-phospho-(1'-sn-glycerol) [RHEA:67752] PMID:19700766
  1-hexadecanoyl-2-(9Z,12Z-octadecadienoyl)-sn-glycero-3-phosphocholine + 1-hexadecanoyl-sn-glycero-3-phosphocholine <=> 2-(9Z,12Z-octadecadienoyl)-sn-glycero-3-phosphocholine + 1,2-dihexadecanoyl-sn-glycero-3-phosphocholine [RHEA:68988] PMID:19700766
  1,2-di-(9Z-octadecenoyl)-sn-glycero-3-phosphocholine + 1-hexadecanoyl-sn-glycero-3-phosphocholine <=> 1-hexadecanoyl-2-(9Z-octadecenoyl)-sn-glycero-3-phosphocholine + 1-(9Z-octadecenoyl)-sn-glycero-3-phosphocholine [RHEA:43816] PMID:19700766
  1'-[1,2-diacyl-sn-glycero-3-phospho],3'-[1-acyl-sn-glycero-3-phospho]-glycerol + a 1,2-diacyl-sn-glycero-3-phosphocholine <=> a cardiolipin + a 1-acyl-sn-glycero-3-phosphocholine [RHEA:33731] PMID:12930833, PMID:19416660
  Location: Mitochondrion outer membrane; Peripheral membrane protein; Intermembrane side. Mitochondrion inner membrane; Peripheral membrane protein; Intermembrane side. [Isoform 1]: Mitochondrion membrane. [Isoform 2]: Cytoplasm. [Isoform 3]: Mitochondrion membrane. [Isoform 5]: Mitochondrion membrane. [Isoform 6]: Cytoplasm. [Isoform 7]: Mitochondrion membrane. [Isoform 8]: Cytoplasm. [Isoform 9]: Cytoplasm
  Evidence for the pathway: curator inference (PMID:12930833, PMID:19700766)
